Type: microRNA
Organism: Homo sapiens

Targets:
[this microRNA] represses the expression of GNAI1 by post transcriptional regulation. PMID 23691483

Regulator: hsa-miR-320a-5p
Identifier: URS000042A57E_9606